Causal activity model. Organism: Homo sapiens.

1. protein serine/threonine kinase activity, enabled by CDK1 [PMID 21871177]
   input: USP22 [PMID 27030811]
   occurs in: nucleus [PMID 16109376]
   part of: G2/M transition of mitotic cell cycle [PMID 1312467]
   directly positively regulates (+) step 3 (USP22 cysteine-type deubiquitinase activity) [PMID 21871177]
2. ubiquitin-like ligase-substrate adaptor activity, enabled by CDC20 (part of anaphase-promoting complex) [PMID 27030811]
   input: USP22 [PMID 27030811]
   indirectly negatively regulates (-) step 3 (USP22 cysteine-type deubiquitinase activity) [PMID 27030811]
3. cysteine-type deubiquitinase activity, enabled by USP22 [PMID 16378762]
   input: CCNB1 [PMID 27030811]
   occurs in: nucleus [PMID 27030811]
   part of: protein deubiquitination (part of G2/M transition of mitotic cell cycle) [PMID 16378762]
   directly positively regulates (+) step 4 (CCNB1 cyclin-dependent protein serine/threonine kinase activator activity) [PMID 16378762]
4. cyclin-dependent protein serine/threonine kinase activator activity, enabled by CCNB1 [PMID 24746669]
   occurs in: nucleus [PMID 20725088]
   part of: G2/M transition of mitotic cell cycle [PMID 17495531]

Gene products: CCNB1, CDC20, CDK1, USP22

Model: CDK1-mediated deubiquitination of CCNB1 by USP22 leading to G2/M progression (Human)